LepF, Short chain dehydrogenase/reductase (MITE MITE0000294; uniprot B8NJH0, genpept EED49869.1)

Organism: Aspergillus flavus NRRL3357
Cluster: leporin B (MIBiG BGC0001445)
Cofactors: NADP
Reduction of keto group to alcohol

Reaction 1: reduction. Reduction of a ketone intermediate to a secondary alcohol in the leporin biosynthetic pathway.
  C/C=C/C=C/CCC[C@@H](C)C(=O)c1c(O)c(-c2ccccc2)c[nH]c1=O => CC=CC=CCCC[C@@H](C)C(O)c1c(O)c(-c2ccccc2)c[nH]c1=O (Reduction of a ketone intermediate to a secondary alcohol in the leporin biosynthetic pathway.) [intermediate]
  reaction SMARTS: [#8:1]-[#6:2]1:[#6:12](:[#6:25](=[#8:26]):[#7:11]:[#6:10]:[#6:3]:1-[#6:4]1:[#6:9]:[#6:8]:[#6:7]:[#6:6]:[#6:5]:1)-[#6:13](=[#8])-[#6@@:14](-[#6:16]-[#6:17]-[#6:18]-[#6:19]=[#6:20]-[#6:21]=[#6:22]-[#6:23])/[#6:15]>>[#8:1]-[#6:2]1:[#6:12](:[#6:25](=[#8:26]):[#7:11]:[#6:10]:[#6:3]:1-[#6:4]1:[#6:9]:[#6:8]:[#6:7]:[#6:6]:[#6:5]:1)-[#6:13](-[#6@@:14](-[#6:16]-[#6:17]-[#6:18]-[#6:19]=[#6:20]-[#6:21]=[#6:22]-[#6:23])/[#6:15])-[#8:1]
  evidence: Heterologous expression, In vitro assay; doi:10.1038/nature23882

References: doi:10.1038/nature23882